A KEGG ortholog group

[Pathways]
* Spliceosome (map03040)
* Systemic lupus erythematosus (map05322)

[Diseases]
* Cerebrocostomandibular syndrome (H01843)

[Functional classification]
* KEGG Orthology (KO) > Brite Hierarchies > Protein families: genetic information processing > Messenger RNA biogenesis
* KEGG Orthology (KO) > Brite Hierarchies > Protein families: genetic information processing > Spliceosome
* KEGG Orthology (KO) > Brite Hierarchies > Protein families: genetic information processing > DNA replication proteins
* Messenger RNA biogenesis > Eukaryotic type > mRNA processing factors > 3' end processing > U7-dependent histone pre-mRNA processing factors
* Spliceosome > Complex A > U1 snRNP components > Sm proteins
* Spliceosome > Complex A > U2 snRNP components > Sm proteins
* Spliceosome > Complex B > U1 snRNP components > Sm proteins
* Spliceosome > Complex B > U2 snRNP components > Sm proteins
* Spliceosome > Complex B > U4/U6.U5 tri-snRNP components > Sm proteins
* Spliceosome > Complex C > U2 snRNP components > Sm proteins
* Spliceosome > Complex C > U4/U6.U5 tri-snRNP components > Sm proteins
* DNA replication proteins > Eukaryotic type > DNA Replication Termination Factors > Telomerase complex (fungi) > Sm core complex

This ortholog is small nuclear ribonucleoprotein B and B'.
KEGG ortholog K11086
Symbol: SNRPB, SMB

[Genes in model organisms]
* Homo sapiens (human): SNRPB
* Mus musculus (house mouse): Snrpb
* Drosophila melanogaster (fruit fly): SmB
* Caenorhabditis elegans (nematode): snr-2
* Saccharomyces cerevisiae (budding yeast): SMB1
* Arabidopsis thaliana (thale cress): smB, AT5G44500
* Rattus norvegicus (rat): Snrpb
* Danio rerio (zebrafish): snrpb
* Schizosaccharomyces pombe (fission yeast): smb1
* Oryza sativa japonica (Japanese rice): 9270807

[Cross-references]
* GO: 0030532

[References]
* Yang XC et al. Three proteins of the U7-specific Sm ring function as the molecular ruler to determine the site of 3'-end processing in mammalian histone pre-mRNA. Mol Cell Biol 29:4045-56 (2009) doi:10.1128/MCB.00296-09
